Curated chemical-gene interactions, Comparative Toxicogenomics Database
Organism: organism not stated

Interactions in context:
- the compound inhibits the reaction [APP protein modified form results in increased transport of Calcium] (PMID 8380642)
- the compound inhibits the reaction [APP protein modified form results in increased transport of Cesium] (PMID 8380642)

Compound: Tromethamine (MeSH D014325)
